Candidate Homo sapiens genes, from OCR of the figure and alias matching: MVK, MVD, GPI

Caption: Isoprenoid biosynthesis in mammals. The figure illustrates the mevalonate (MVA) pathway, the synthesis of polyprenyl diphosphates, and the metabolic routes involved protein prenylation, as well as the biosynthesis of cholesterol, ubiquinone (coenzyme Q), vitamin K2 (menaquinone-4), and dolichol. Enzymes and enzymatic processes are represented in boxes, while metabolites are shown in regular style. Italic letters indicate biological processes, and circles indicate biosynthetic routes. Arrows with circular ends indicate regulatory steps within the pathway and red arrows denote enzymatic inhibition by drugs. Dashed arrows indicate multiple enzymatic steps, whereas solid arrows correspond to single enzymatic reactions. The figure also includes representations of glycosylated proteins, prenylated proteins, and the mitochondrial electron transport chain. Purple arrows highlight the biosynthetic pathway of cholesterol and its derivatives, whereas brown arrows indicate the mevalonate pathway, the biosynthesis of ubiquinone and dolichol, and protein prenylation. DMAPP, dimethylallyl diphosphate; FPP, farnesyl diphosphate; FPPS, farnesyl diphosphate synthase; GGPP, geranylgeranyl diphosphate; GGPPS, geranylgeranyl diphosphate synthase; GPP, geranyl diphosphate; GPPS, geranyl diphosphate synthase; HMG-CoA, 3-hydroxy-3-methylglutaryl-coenzyme A; HMGR, 3-hydroxy-3-methylglutaryl-CoA reductase; HMGS, 3-hydroxy-3-methylglutaryl-CoA synthase; IDI, isopentenyl-diphosphate isomerase; IPP, isopentenyl diphosphate; MVD, mevalonate diphosphate decarboxylase; MVK, mevalonate kinase; PMK, phosphomevalonate kinase; SQS, squalene synthase; SREBPs, sterol regulatory element-binding proteins
Paper: Prenols and prenoic acids in metabolism, disease, and aging. Ignasi Bofill Verdaguer, et al. J Lipid Res. 2026 Mar;67(3). PMC13022625, F1
Pathway figure: Isoprenoid biosynthesis in mammals
